# RIOX2
Organism: Homo sapiens
Identifier: Q8IUF8
Protein name: Ribosomal oxygenase 2

Regulation collected from pathway and interaction resources:
- MYC (Myc proto-oncogene protein) activates RIOX2 [HPRD, SPIKE, Wang; PMID 12091391, 17093053]
- Signalling regulators without a cited paper, each activates RIOX2: MAX [Wang]
- MYC (Myc proto-oncogene protein) induces transcription of RIOX2 [ExTRI, NTNU.Curated, RegNetwork, TRED, DoRothEA confidence D; PMID 12091391]
- Binding partners, no direction known: RIOX2 [DIP, HINT, HPRD, HuRI, IntAct; PMID 24814345, 16189514, 25416956, 32296183]; RPL27A [DIP, HINT; PMID 24814345, 33961781]

Intercellular roles and location: intracellular